Curated chemical-gene interactions, Comparative Toxicogenomics Database
Organism: Rattus norvegicus

The compound results in increased expression of mRNA:
- Grin1, Grin2a, Grin2b (PMID 31004706)

The compound results in increased expression of protein:
- Grin1, Grin2a, Grin2b (PMID 31004706)

Interactions in context:
- the compound inhibits the reaction [lead acetate results in decreased activity of ACHE protein] (PMID 30703413)
- the compound inhibits the reaction [lead acetate results in increased expression of CASP3 mRNA] (PMID 30703413)
- the compound inhibits the reaction [lead acetate results in increased expression of CASP3 protein] (PMID 30703413)
- the compound inhibits the reaction [lead acetate results in decreased activity of CAT protein] (PMID 30703413)
- fluorocitrate inhibits the reaction [the compound results in increased expression of GRIN1 mRNA] (PMID 31004706)
- fluorocitrate inhibits the reaction [the compound results in increased expression of GRIN1 protein] (PMID 31004706)
- fluorocitrate inhibits the reaction [the compound results in increased expression of GRIN2A mRNA] (PMID 31004706)
- fluorocitrate inhibits the reaction [the compound results in increased expression of GRIN2A protein] (PMID 31004706)
- fluorocitrate inhibits the reaction [the compound results in increased expression of GRIN2B mRNA] (PMID 31004706)
- fluorocitrate inhibits the reaction [the compound results in increased expression of GRIN2B protein] (PMID 31004706)

Effects on cell and tissue processes:
- the compound inhibits the reaction [lead acetate results in increased lipid catabolic process], in Cerebellum (PMID 30703413)
- the compound inhibits the reaction [lead acetate results in increased lipid catabolic process], in Cerebrum (PMID 30703413)
- the compound results in increased positive regulation of apoptotic process, in Hippocampus, Neurons, Cells, Cultured (PMID 31004706)
- fluorocitrate inhibits the reaction [the compound results in increased positive regulation of apoptotic process], in Hippocampus, Neurons, Cells, Cultured (PMID 31004706)
- ethyl 6-(N-(2-chloro-4-fluorophenyl)sulfamoyl)cyclohex-1-ene-1-carboxylate inhibits the reaction [[perfluorooctane sulfonic acid results in increased secretion of the compound] which results in increased positive regulation of cell population proliferation], in Hepatic Stellate Cells, Cell Line, Transformed (PMID 34990082)
- Glycyrrhizic Acid inhibits the reaction [[perfluorooctane sulfonic acid results in increased secretion of the compound] which results in increased positive regulation of cell population proliferation], in Hepatic Stellate Cells, Cell Line, Transformed (PMID 34990082)
- [perfluorooctane sulfonic acid results in increased secretion of the compound] which results in increased positive regulation of cell population proliferation, in Hepatic Stellate Cells, Cell Line, Transformed (PMID 34990082)
- [perfluorooctane sulfonic acid results in increased positive regulation of secretion by cell] which results in increased secretion of the compound, in Astrocytes (PMID 31004706)
- [perfluorooctane sulfonic acid results in increased secretion of the compound] which results in increased positive regulation of SMAD protein signal transduction, in Hepatic Stellate Cells, Cell Line, Transformed (PMID 34990082)
- the compound inhibits the reaction [lead acetate results in decreased superoxide dismutase activity], in Cerebellum (PMID 30703413)
- the compound inhibits the reaction [lead acetate results in decreased superoxide dismutase activity], in Cerebrum (PMID 30703413)

Compound: Biological Factors (MeSH D001685)
